Reaction: beta-D-fructose 1-phosphate + ATP = beta-D-fructose 1,6-bisphosphate + H(+) + ADP
Mass and charge balanced.
Compounds:
- beta-D-fructose 1-phosphate (MNXM1104787; chebi:138881), C6H11O9P, charge -2, SMILES O=P([O-])([O-])OC[C@@]1(O)O[C@H](CO)[C@@H](O)[C@@H]1O
- ATP (MNXM3; chebi:30616), C10H12N5O13P3, charge -4, SMILES NC1=NC=NC2=C1N=CN2[C@@H]1O[C@H](COP(=O)([O-])OP(=O)([O-])OP(=O)([O-])[O-])[C@@H](O)[C@H]1O
- beta-D-fructose 1,6-bisphosphate (MNXM1364229; chebi:32966), C6H10O12P2, charge -4, SMILES O=P([O-])([O-])OC[C@H]1O[C@](O)(COP(=O)([O-])[O-])[C@@H](O)[C@@H]1O
- H(+) (MNXM1; mnx:PROTON), H, charge 1, SMILES [H+]
- ADP (MNXM40333; chebi:456216), C10H12N5O10P2, charge -3, SMILES NC1=NC=NC2=C1N=CN2[C@@H]1O[C@H](COP(=O)([O-])OP(=O)([O-])[O-])[C@@H](O)[C@H]1O

The same reaction in each source database:
- BiGG: ADP C10H12N5O10P2 + D-Fructose 1,6-bisphosphate + H+ = ATP C10H12N5O13P3 + D-Fructose 1-phosphate
- KEGG: ATP + D-Fructose 1-phosphate <=> ADP + beta-D-Fructose 1,6-bisphosphate
- KEGG: ATP + D-Fructose 1-phosphate <=> ADP + D-Fructose 1,6-bisphosphate
- MetaCyc: ATP + beta-D-fructofuranose 1-phosphate => H+ + ADP + beta-D-fructofuranose 1,6-bisphosphate
- Rhea: beta-D-fructose 1-phosphate + ATP = beta-D-fructose 1,6-bisphosphate + ADP + H(+)
- SABIO-RK: ATP + D-Fructose 1-phosphate = ADP + D-Fructose 1,6-bisphosphate
- ModelSEED: ATP + D-fructose-1-phosphate = ADP + H+ + D-fructose-1,6-bisphosphate
- ModelSEED: ATP + D-fructose-1-phosphate = ADP + H+ + beta-D-Fructose 1,6-bisphosphate

Names: Fructose-1-phosphate kinase; ATP:D-fructose-1-phosphate 6-phosphotransferase; ATP:D-fructose-phosphate 6-phosphotransferase; 1-phosphofructokinase; 1-phosphofructokinase (phosphorylating); D-fructose-1-phosphate kinase; R02071; fructose 1-phosphate kinase; fructose-1-phosphate kinase; fructose-1-phosphate kinase reversible; phosphofructokinase 1; FRUK; rxn691_m; rxn691_p; 6-phosphofructokinase
EC numbers: 2.7.1.11 (6-phosphofructokinase); 2.7.1.56 (1-phosphofructokinase)
Source identifiers: BiGG FRUK, KEGG R02071, KEGG R13203, MetaCyc 1PFRUCTPHOSN-RXN, Rhea 14213, SABIO-RK 7171, ModelSEED rxn01492, ModelSEED rxn30019, ModelSEED rxn33698, ModelSEED rxn33699
MetaNetX MNXR147510
